Fmnl3 (MGI:MGI:109569)
GO-CAM causal activity model. Organism: Mus musculus.

Annotated activities:
- Fmnl3 has protein binding; input Prpf40a [physical interaction: PMID 9171351]